Ortholog: pectate lyase
KEGG ortholog K22539
Symbol: PLY
EC: 4.2.2.2

Reactions catalysed:
Pectate <=> 4-(4-Deoxy-alpha-D-gluc-4-enuronosyl)-D-galacturonate + Pectate (R02361)

Pathways:
Pentose and glucuronate interconversions (map00040)
Metabolic pathways (map01100)
Microbial metabolism in diverse environments (map01120)

Functional classification:
Enzymes > 4. Lyases > 4.2  Carbon-oxygen lyases > 4.2.2  Acting on polysaccharides > 4.2.2.2  pectate lyase

Cross-references:
GO: 0030570

References:
Bauer S et al. Development and application of a suite of polysaccharide-degrading enzymes for analyzing plant cell walls. Proc Natl Acad Sci U S A 103:11417-22 (2006) doi:10.1073/pnas.0604632103
